Caption: Targets to modulate JH homeostasis using next generation tools. Targeting genes playing critical roles modulating JH titers or JH signaling. Red boxes show target genes. Juvenile acid methyl transferase (jhamt) transforms farnesoic acid (FA) into methyl farneosate (MF). Epoxidase (epox) converts MF into JH. JH esterase (jhe) converts JH into JH-acid. The met gene encodes the JH receptor. Krüppel-homolog 1 (Kr-h1) is as an early inducible gene in the JH signaling pathway, that activates the transcription of many JH-inducible genes. ATs, allatotropins that stimulate JH biosynthesis; ASs, allatostatins that inhibit JH synthesis; CA, corpora allata.
Paper: Approaches and Tools to Study the Roles of Juvenile Hormones in Controlling Insect Biology. Fernando G. Noriega, et al. Insects. 2020 Dec;11(12):858. PMC7761706, F3
Pathway figure: Targets to modulate JH homeostasis using next generation tools
